A KEGG ortholog group

## Diseases
Primary ciliary dyskinesia (H00564)

## Functional classification
KEGG Orthology (KO) > Brite Hierarchies > Protein families: signaling and cellular processes > Cilium and associated proteins
KEGG Orthology (KO) > Brite Hierarchies > Protein families: signaling and cellular processes > Cytoskeleton proteins
Cilium and associated proteins > Motile cilia and associated proteins > Dynein assembly factors
Cytoskeleton proteins > Eukaryotic cytoskeleton proteins > Microtubules > Tubulin-binding proteins > Dyneins > Dynein-related proteins

Name of this ortholog: zinc finger MYND domain-containing protein 10
KEGG ortholog K24030
Symbol: ZMYND10

## Genes in model organisms
Homo sapiens (human): ZMYND10
Mus musculus (house mouse): Zmynd10
Drosophila melanogaster (fruit fly): Zmynd10
Rattus norvegicus (rat): Zmynd10
Danio rerio (zebrafish): zmynd10

## References
Zariwala MA et al. ZMYND10 is mutated in primary ciliary dyskinesia and interacts with LRRC6. Am J Hum Genet 93:336-45 (2013) doi:10.1016/j.ajhg.2013.06.007
